CFL1: pathway-derived functional interactions
Reactome functional interaction network. Organism: Homo sapiens.

CFL1 acts on [activation] ACTA1, MRTFA.
CFL1 is acted on by [activation, catalysis, same complex, shared input] LIMK1.
CFL1 is acted on by [activation] LIMK2, SSH1.
CFL1 is functionally linked, without direction, to [same reaction] DIAPH1.